Organism: Roseobacter sp. MED193
Source: RegPrecise 3
Regulator type: Transcription factor
Regulation mode: activator
Size: 9 genes in 5 operons
Method: comparative genomics reconstruction; positions are relative to the first gene's start codon

Regulated operons:
- cadR-PF02694-czcD. Site: ATCCTCTAGCTACTAGAGGTT at -117 (score 6.2). Genes: cadR (MED193_02240): Cadmium resistance transcriptional regulator, MerR family; PF02694 (MED193_02245): Protein of unknown function UPF0060; czcD (MED193_02250): Co/Zn/Cd efflux protein.
- PF03734. Site: AACCTCTAGCCACTAGAAGTC at -88 (score 5.6). Genes: PF03734 (MED193_02170): hypothetical protein.
- cadA-cadR2. Site: AACCTCTAGTCACTGTAGGTC at -58 (score 5.9). Genes: cadA (MED193_15017): Lead, cadmium, zinc and mercury transporting ATPase (EC 3.6.3.3); cadR2 (MED193_15022): Cadmium resistance transcriptional regulator, MerR family.
- PF01841-czcD2. Site: AAGCTACAGTAACTATAGAGA at -57 (score 4.9). Genes: PF01841 (MED193_02255): Transglutaminase-like protein; czcD2 (MED193_02260): Co/Zn/Cd efflux protein.
- cadA. Site: AAGCTCTAGCTACTGTAGGGG at -60 (score 5.2). Genes: cadA (MED193_02180): Lead, cadmium, zinc and mercury transporting ATPase (EC 3.6.3.3).

Regulon: CadR-PbrR regulon
Biological process: Lead resistance; Cadmium resistance
Effector: Lead ion, (Pb2+); Cadmium, ion (Cd2+)
Regulator family: MerR
Regulator locus tag: MED193_02240, MED193_15022
Regulog: CadR-PbrR - Rhodobacterales
